RHEB (Homo sapiens): relations recorded in Comparative Toxicogenomics Database
Pathway Commons computed the links between genes from records about chemicals. Many just mean that two genes share a chemical or a treatment in the cited papers.

RHEB controls expression of CNTF; CNTFR.
RHEB has its expression controlled by FGF2 [PMID 37664457]; TNF [PMID 30547786].
RHEB has its state changed by AQP7 [PMID 11972053, 32406909]; AQP9 [PMID 11972053, 19341753, 32406909]; AS3MT [PMID 28537708, 32406909]; CTSL [PMID 23968587, 32406909]; GSTO1 [PMID 16930657, 32406909]; PNP [PMID 12928150, 19248796, 32406909]; SLCO1B1 [PMID 16479312, 32406909].
RHEB is affected by 2,2',4,4'-Tetrabromodiphenyl ether [PMID 31675489]; 2,4,6-tribromophenol [PMID 31675489]; 2,4-dibromophenyl 2,4,6-tribromophenyl ether [PMID 31675489]; 3,3',5,5'-tetrabromobisphenol A [PMID 31675489]; 4,4'-sulfonyldiphenol [PMID 34186270]; Copper [PMID 30911355]; Resveratrol [PMID 23557933]; Zinc deficiency [PMID 18356318, 22171008]; acrylamide [PMID 32763439]; arsenite(3-) [PMID 32406909]; benzo[a]pyrene [PMID 27901495, 30157460]; benzo[e]pyrene [PMID 30157460]; bisphenol A [PMID 29275510, 30903817, 31675489, 34186270, 34947998]; bisphenol F [PMID 34186270]; cadmium atom [PMID 24376830, 35301059]; cadmium dichloride [PMID 33129824]; cannabidiol [PMID 30096889]; chelator [PMID 30911355]; chloropicrin [PMID 26352163]; cobalt dichloride [PMID 19376846]; copper(II) sulfate [PMID 19549813]; decabromodiphenyl ether [PMID 31675489]; doxorubicin [PMID 29803840]; hexadecanoic acid [PMID 30547786]; isobutanol [PMID 29432896].
RHEB is affected by ivermectin [PMID 32959892]; lead(0) [PMID 19921347]; lonafarnib [PMID 20554106]; methapyrilene [PMID 30157460]; methylmercury chloride [PMID 28001369]; oleic acid [PMID 30547786]; phenobarbital [PMID 19159669]; pioglitazone [PMID 32589349]; sodium arsenite [PMID 30528433]; succimer [PMID 26378955]; tert-butyl hydroperoxide [PMID 15336504]; tipifarnib [PMID 20554106]; valproic acid [PMID 23179753, 25979313, 29154799].
RHEB is in a complex with G3BP1.